Enzyme: alpha-1,4-glucan-protein synthase (ADP-forming)
EC 2.4.1.113
Class: Transferases > Glycosyltransferases > Hexosyltransferases
Systematic name: ADP-glucose:protein 4-alpha-D-glucosyltransferase
Also called: ADP-glucose:protein glucosyltransferase; adenosine diphosphoglucose-protein glucosyltransferase

Reaction:
  ADP-glucose + protein = ADP + alpha-D-glucosyl-protein

Reactions in KEGG:
  ADP-glucose + Protein <=> ADP + alpha-D-Glucosyl-protein (R02420)

Substrates:
  ADP-glucose; protein

Products:
  ADP; alpha-D-glucosyl-protein

Comment:
  The enzyme builds up alpha-1,4-glucan chains covalently bound to protein, thus acting as an initiator of glycogen synthesis.

History:
  EC 2.4.1.113 created 1984

References:
  Barengo R and Krisman CR. Initiation of glycogen biosynthesis in Escherichia coli. Studies of the properties of the enzymes involved. Biochim Biophys Acta 540:190-6 (1978) PMID:418819
